# Estramustine
Organism: Homo sapiens

Receptors in cell-cell communication lists:
1. ESR1 (Estrogen receptor): listed by MetaLinksDB; metabolite binding; score 815; metabolite activation
2. ESR2 (Estrogen receptor beta): listed by MetaLinksDB; metabolite binding; score 800